Causal activity model. Organism: Homo sapiens.

1. growth factor activity, enabled by EGF [PMID 15611079]
   input: EGFR [PMID 6319448]
   occurs in: extracellular region [PMID 11336639]
   part of: epidermal growth factor receptor signaling pathway [PMID 20353436]
   directly positively regulates (+) step 2 (EGFR epidermal growth factor receptor activity) [PMID 15611079]
2. epidermal growth factor receptor activity, enabled by EGFR [PMID 12828935]
   input: GRB2 [PMID 39282643]
   occurs in: plasma membrane [PMID 20462955]
   part of: epidermal growth factor receptor signaling pathway [PMID 12435727]
   directly positively regulates (+) step 3 (GRB2 protein-macromolecule adaptor activity) [PMID 12828935]
3. protein-macromolecule adaptor activity, enabled by GRB2 [PMID 25870599]
   input: SOS1 [PMID 8663461]; EGFR [PMID 8253073]
   occurs in: cytoplasm [PMID 21179510]
   part of: epidermal growth factor receptor signaling pathway [PMID 8253073]
   directly positively regulates (+) step 4 (SOS1 guanyl-nucleotide exchange factor activity) [PMID 25870599]
4. guanyl-nucleotide exchange factor activity, enabled by SOS1 [PMID 1371879]
   occurs in: cytoplasm [PMID 17515907]
   part of: epidermal growth factor receptor signaling pathway [PMID 8663461]
   indirectly positively regulates (+) step 5 (MAPK3 MAP kinase activity) [PMID 1371879]
5. MAP kinase activity, enabled by MAPK3 [PMID 8388392]
   occurs in: cytoplasm [PMID 37208329]
   part of: epidermal growth factor receptor signaling pathway [PMID 24854121]

Gene products: EGF, EGFR, GRB2, MAPK3, SOS1

Model: EGF signaling pathway (Human)